DSCR4
Organism: Homo sapiens
Identifier: P56555
Protein name: Down syndrome critical region protein 4

Regulation collected from pathway and interaction resources:
- E2F4 (Transcription factor E2F4) regulates transcription of DSCR4 [HTRIdb; PMID 17531812]